3-methoxytyramine
Type: small molecule
Organism: Homo sapiens
Identifier: CHEBI:1582

Curated causal relations that act on it:
COMT (Catechol O-methyltransferase) up-regulates the quantity of 3-methoxytyramine (small molecule) by chemical modification.
  Evidence (NBK536726; Homo sapiens; brain): Dopamine is metabolized after reuptake into dopaminergic neurons or glial cells  dopamine is metabolized to 3-methoxytyramine by COMT, which is in turn converted to 3-methoxy-4-hydroxyacetaldehyde by MAO.

dopamine (small molecule) up-regulates the quantity of 3-methoxytyramine (small molecule) as its precursor.
  Evidence (NBK536726; Homo sapiens; brain): Dopamine is metabolized after reuptake into dopaminergic neurons or glial cells  dopamine is metabolized to 3-methoxytyramine by COMT, which is in turn converted to 3-methoxy-4-hydroxyacetaldehyde by MAO.

MAOA (Amine oxidase [flavin-containing] A) down-regulates the quantity of 3-methoxytyramine (small molecule) by chemical modification.
  Evidence (NBK536726; Homo sapiens; brain): Dopamine is metabolized after reuptake into dopaminergic neurons or glial cells  dopamine is metabolized to 3-methoxytyramine by COMT, which is in turn converted to 3-methoxy-4-hydroxyacetaldehyde by MAO.

MAOB (Amine oxidase [flavin-containing] B) down-regulates the quantity of 3-methoxytyramine (small molecule) by chemical modification.
  Evidence (NBK536726; Homo sapiens; brain): Dopamine is metabolized after reuptake into dopaminergic neurons or glial cells  dopamine is metabolized to 3-methoxytyramine by COMT, which is in turn converted to 3-methoxy-4-hydroxyacetaldehyde by MAO.